Regulated entity: MYCBP2
Type: protein
Organism: Homo sapiens
Identifier: O75592
Protein name: E3 ubiquitin-protein ligase MYCBP2

Curated causal relations that act on it:
1. Ub:E2 (complex: E2 conjugating enzyme, Ubiquitin) up-regulates the activity of MYCBP2 by ubiquitination.
  Evidence (PMID 34199813; Homo sapiens): The ubiquitination process is mediated sequentially by three classes of enzymes consisting of a Ub-activating enzyme E1, a Ub-conjugating enzyme E2, and a Ub ligase E3. Ub is first activated by E1 in an adenosine 5′-triphosphate (ATP)-dependent manner t
2. RANGAP1 (Ran GTPase-activating protein 1) destabilizes MYCBP2 by relocalization.
  Evidence (PMID 26304119; Mus musculus): SUMOylated RanGAP1 Inhibits MYCBP2 Activity and Mediates Its Transport to the Nucleus. Surprisingly, we did not find MYCBP2-dependent ubiquitylation of SUMOylated RanGAP1 but instead a strong inhibition of the ubiquitin ligase activity of MYCBP2 in the presence of SUMOylated RanGAP1, as determined by the presence of ubiquitylated proteins. this effect was specific for SUMOylated RanGAP1, because the unmodified form of RanGAP1 did not affect MYCBP2-dependent protein ubiquitylation. , SUMOylated RanGAP1 inhibited the ubiquitin ligase activity of MYCBP2, and it is tempting to speculate that SUMOylated RanGAP1 inhibits the ubiquitin ligase activity of MYCBP2 to ensure MYCBP2 silencing during its transport to the nucleus
3. DOT1L (Histone-lysine N-methyltransferase, H3 lysine-79 specific) represses the expression of MYCBP2 by transcriptional regulation.
  Evidence (PMID 32814769; Homo sapiens, LNCaP cell): Overexpression of DOT1L decreased the expression of HECTD4 and MYCBP2 in LNCaP, C42B, and 22rv1 cells (Supplementary Fig. 5c), suggesting that DOT1L plays a role in repressing these targets either directly or indirectly.
4. MYC (Myc proto-oncogene protein) represses the expression of MYCBP2 by transcriptional regulation.
  Evidence (PMID 32814769; Homo sapiens, LNCaP cell): We identified several E3 ligases as strong candidates responsible for AR and MYC protein loss as HECTD4, MYCBP2, and TRIM49. HECTD4 and MYCBP2 target AR and MYC for degradation while TRIM49 appears to promote AR and MYC stability. We have shown that these E3 ligases in turn are directly regulated by MYC. MYC in turn represses the expression of ubiquitin ligases, HECTD4 and MYCBP2 that promote AR and MYC protein degradation, further suppressing MYC and AR in a feed forward loop.